LSP1: innate immunity interactions
Curated in InnateDB. Organism: Homo sapiens.

RORA physically associates with LSP1 (physical association). two hybrid, PMID 15604093